# SOX30 (SRY-box transcription factor 30)

Organism: Homo sapiens
Source: CollecTRI2
Regulator class: DNA-binding transcription factor
Content: signed links from curated resources and from text mining of abstracts (ExTRI2); counts in brackets are statements of an increase or a decrease

Activated targets (7):
- CCDC54 (coiled-coil domain containing 54): ExTRI2; PMID 29866902
- TSKS (testis specific serine kinase substrate): ExTRI2; PMID 29866902
- TNP1 (transition protein 1): ExTRI2; PMID 29866902
- REC8 (REC8 meiotic cohesin complex component): ExTRI2; PMID 33721419
- STRA8 (stimulated by retinoic acid 8): ExTRI2; PMID 33721419
- TP53 (tumor protein p53): ExTRI2 (4 up, 0 down); PMID 26330328, 25435374, 30312695
- DNAJB8 (DnaJ heat shock protein family (Hsp40) member B8): ExTRI2; PMID 33391882

Repressed targets (2):
- CTNNB1 (catenin beta 1): ExTRI2 (1 up, 6 down); PMID 31889959, 33721419, 30514297, 32334007, 29739711
- CYP26B1 (cytochrome P450 family 26 subfamily B member 1): ExTRI2 (0 up, 2 down); PMID 33721419

Targets with no sign in the literature, given a positive sign by the database's default rules (7):
- ABL1 (ABL proto-oncogene 1, non-receptor tyrosine kinase): ExTRI2; PMID 31417278
- CDH1 (cadherin 1): ExTRI2; PMID 30608899
- CDH2 (cadherin 2): ExTRI2; PMID 30608899
- FN1 (fibronectin 1): ExTRI2; PMID 30608899
- RNF133 (ring finger protein 133): ExTRI2; PMID 37423931
- RNF151 (ring finger protein 151): ExTRI2; PMID 37423931
- VIM (vimentin): ExTRI2; PMID 30608899
